Category: Nonsense-mediated mRNA decay
Organism: Homo sapiens
Source: UniProt keyword, keyword

Members (30):
1. CASC3, CTIF, DCP1A, DCP1B, DCP2, EIF4A3, ETF1, EXOSC10, GSPT1, GSPT2, MAGOH, NCBP1, NCBP2, PABPC1, PARN, PNLDC1, PNRC2, PYM1, RBM8A, RNPS1, SMG1, SMG5, SMG6, SMG7, SMG8, SMG9, UPF1, UPF2, UPF3A, UPF3B